A biochemical reaction

Equation
D-Arabinono-1,4-lactone + H2O <=> D-Arabinonate

Compounds
* H2O (C00001, H2O)
* D-Arabinono-1,4-lactone (C00652, C5H8O5)
* D-Arabinonate (C00878, C5H10O6)

Substrate-product pairs
* D-Arabinono-1,4-lactone / D-Arabinonate (RC00537)

Pathways
* Ascorbate and aldarate metabolism (map00053)
* Metabolic pathways (map01100)

Name of this reaction: D-arabinono-1,4-lactone lactonohydrolase
KEGG reaction R02714

Enzymes
* D-arabinonolactonase (EC 3.1.1.30)

Cross-references
* RHEA: 23111
